MNXR102900: reaction in the MetaNetX namespace

Reaction: Phosphatidyl 1D myo inositol (MNXM12646) + H2O (WATER) = 1D-myo-inositol 1-phosphate (MNXM1364687) + 1,2-dihexadecanoyl-sn-glycerol (MNXM3132)
Not balanced or not checked.

The same reaction in each source database:
- BiGG PLCD: 1,2-Diacyl-sn-glycerol (dihexadecanoyl, n-C16:0) + H+ + 1D-myo-Inositol 1-phosphate = H2O H2O + Phosphatidyl 1D myo inositol
